arginyl-2,'6'-dimethyltyrosyl-lysyl-phenylalaninamide
Bos taurus, Comparative Toxicogenomics Database, MeSH C506540

Arginyl-2,'6'-dimethyltyrosyl-lysyl-phenylalaninamide affects the expression of protein:
- HMOX1 (PMID 19131585)
